Pathway figure: Regulatory pathway leading to colon cancer–promoting splicing aberrations
Paper: A network-based analysis of colon cancer splicing changes reveals a tumorigenesis-favoring regulatory pathway emanating from ELK1. Dror Hollander, et al. Genome Res. 2016 Apr;26(4):541-553. PMC4817777, Figure 5
Possible Homo sapiens genes, matched automatically to the figure's text: MYC, PTBP1, PKM

Caption: Regulatory pathway leading to colon cancer–promoting splicing aberrations. ELK1 overexpression results from increased activity of the RAS-MAPK pathway due to hyperactivating KRAS mutations. This leads to increased transcription of MYC and PTBP1. Increased MYC levels also lead to increased PTBP1 levels. PTBP1 overexpression is one of the elements responsible for an alternative splicing profile associated with colon cancer. Among some of the alternative splicing pattern shifts induced by PTBP1 are the inclusion of RAC1 exon 3b, the increased inclusion of NUMB exon 9, and the favoring of PKM exon 10 inclusion over exon 9 inclusion. These contribute to colon adenocarcinoma development by increasing cell proliferation and leading to genomic instability and epithelial–mesenchymal transition.
